Increased, differentiation to ovaries
Key event 2417, AOP-Wiki

Level of organisation: Individual
Component: process female gonad development (GO:0008585), object immature gonad (UBERON:2005272), action increased
Upstream events: Activation, estrogen receptor alpha
Downstream events: Increased, phenotypic female-biased sex ratio
Taxa (evidence): Animals (moderate), fish (high), Amphibia (high), Reptilia (high)
Life stages: Development (high)
Sex: Female (high), Mixed (moderate)

Part of:
- Activation, estrogen receptor alpha leads to increased, phenotypic female-biased sex ratio via increased, differentiation to ovaries (AOP 641, as key event)

How it works:
Ovaries are female organs responsible for producing eggs and secreting hormones that regulate development and reproduction.
Although the relative importance of genetic and environmental factors for determining the sex of an individual differ among classes of vertebrates, there are some evolutionarily conserved consistencies in development (Ditewig and Yao, 2005; Nichol et al., 2022). The gonadal primordium (genital ridge) develops on the surface of the mesonephros (intermediate mesoderm), which has the capability to develop either into ovaries or testes. Upon receiving genetic and/or environmental cues to undergo female development, cells from the gonadal primordium differentiate into granulosa cells. Subsequent differentiation results in increased specialization of cells in the developing ovary, including germ cells (follicles that develop into oocytes) and somatic cells (granulosa and thecal cells that produce hormones among other duties, stromal cells that provide connective tissue, epithelium surface cells).
In species with genetic sex determination (GSD) whether an organism develops into a male or female is based on chromosome composition (in vertebrates mammals and birds per Nagahama et al., 2021). In species with environmental sex determination (ESD), environmental factors such as temperature influence whether an organism develops into a male or female (in vertebrates, mainly amphibians, fish and reptiles per Nagahama et al., 2021). For a review of sex determination systems in invertebrates, see (Picard et al., 2021).
In fish husbandry, long-standing practice has demonstrated that adding estrogens during development can increase the number of individuals that develop ovaries, of interest when females achieve greater growth than males (in many fish species per review by Piferrer, 2001). Similarly exposure to endocrine disrupting compounds during development can result in an increased number of fish that develop ovaries as seen in sex ratios (in many fish species per review by Dang and Kienzler, 2019). In fish estrogens have a central role in pathways leading to ovarian differentiation, with androgens causing testicular differentiation (Guiguen et al., 2010).

How it is measured or detected:
Verification of sex is done by histological examination of reproductive organs.

Taxonomic applicability:
Life Stage: Development.
Sex: Applies to females, with some mixed genders observed.
Taxonomic: Largely studied in vertebrates, with some research in sexually reproducing invertebrate. Vertebrates differ in prevalence of environmental sex determination (Nagahama et al., 2021), with amphibians, reptiles and fish most likely to have increased differentiation to ovaries from environmental factors.

References:
Dang Z, Kienzler A. 2019. Changes in fish sex ratio as a basis for regulating endocrine disruptors. Environment International 130: 104928.
Ditewig AC, Yao HH. 2005. Organogenesis of the ovary: a comparative review on vertebrate ovary formation. Organogenesis 2(2): 36-41.
Guiguen Y, Fostier A, Piferrer F, Chang CF. 2010. Ovarian aromatase and estrogens: a pivotal role for gonadal sex differentiation and sex change in fish. General and Comparative Endocrinology 165(3): 352-366.
Nagahama Y, Chakraborty T, Paul-Prasanth B, Ohta K, Nakamura M. 2021. Sex determination, gonadal sex differentiation, and plasticity in vertebrate species. Physiological Reviews 101(3): 1237-1308.
Nicol B, Estermann MA, Yao HH, Mellouk N. 2022. Becoming female: Ovarian differentiation from an evolutionary perspective. Frontiers in Cell and Development Biology 10: 944776.
Picard MAL, Vicoso B, Bertrand S, Escriva H. 2021. Diversity of Modes of Reproduction and Sex Determination Systems in Invertebrates, and the Putative Contribution of Genetic Conflict. Genes 12(8): 1136.
Piferrer F. 2001. Endocrine sex control strategies for the feminization of teleost fish. Aquaculture 197: 229–281.
NOTE: Italics indicate edits from John Frisch April 2026. A full list of updates can be found in the Change Log on the View History page.